A compound

Properties
- Formula: C19H12O7
- Exact mass: 352.0583
- Mol weight: 352.29

Classification
- Phytochemical compounds > Phenylpropanoids > Coumarins > Coumarins

Name of this compound: Daphnoretin
KEGG compound C09216

Cross-references
- CAS: 2034-69-7
- PubChem: 11407
- ChEBI: 4324
- KNApSAcK: C00002463
- J-GLOBAL: J419.756I
